Organism: Haemophilus influenzae (strain PittEE)

Sub-pathway: AMP from IMP
Step 1 of 2: Adenylosuccinate synthetase, gene purA (CGSHiEE_05830), UniProt A5UCM6, EC 6.3.4.4
  IMP + L-aspartate + GTP = N(6)-(1,2-dicarboxyethyl)-AMP + GDP + phosphate + 2 H(+) [RHEA:15753]
  Cofactors: Mg(2+)
  Location: Cytoplasm
  Function: Plays an important role in the de novo pathway of purine nucleotide biosynthesis. Catalyzes the first committed step in the biosynthesis of AMP from IMP.
  Evidence for the pathway: by sequence model

Pathway: AMP biosynthesis via de novo pathway (purine metabolism) in Haemophilus influenzae (strain PittEE).
